EC 1.1.1.82: malate dehydrogenase (NADP(+))

Reaction catalysed:
- (S)-malate + NADP(+) = oxaloacetate + NADPH + H(+)
Other names: NADP-linked malate dehydrogenase
Comments:
- Activated by light.
Class: Oxidoreductases (EC 1.-.-.-) > Acting on the CH-OH group of donors (EC 1.1.-.-) > With NAD(+) or NADP(+) as acceptor (EC 1.1.1.-)
Rhea reactions: (S)-malate + NADP(+) = oxaloacetate + NADPH + H(+) (RHEA:10824)

Swiss-Prot proteins (9 in 8 organisms):
- Arabidopsis thaliana (Mouse-ear cress): At5g58330 (Q8H1E2)
- Flaveria bidentis (Coastal plain yellowtops) (Ethulia bidentis): P46489
- Medicago sativa (Alfalfa): MDH1 (O48902)
- Mesembryanthemum crystallinum (Common ice plant) (Cryophytum crystallinum): MDH1 (Q05145)
- Pisum sativum (Garden pea) (Lathyrus oleraceus): P21528
- Sorghum bicolor (Sorghum) (Sorghum vulgare): P17606, P37229
- Spinacia oleracea (Spinach): MDH (P52426)
- Zea mays (Maize): P15719
